FBXO39 (Homo sapiens): relations recorded in Comparative Toxicogenomics Database

FBXO39 is affected by N-Nitrosopyrrolidine [PMID 32234424]; S-(1,2-dichlorovinyl)-L-cysteine [PMID 35811015]; arsenite(3-) [PMID 23974009]; benzo[a]pyrene [PMID 27901495, 32234424]; bisphenol A [PMID 31601247]; fulvestrant [PMID 31601247]; lipopolysaccharide [PMID 35811015]; perfluorohexanesulfonic acid [PMID 25812627]; perfluorononanoic acid [PMID 25812627]; perfluorooctane-1-sulfonic acid [PMID 25812627].